3-benzylmalate isomerase
KEGG ortholog K17749
Symbol: hphCD
EC: 4.2.1.-

Reactions catalysed
- 2-Benzylmalic acid <=> 3-Benzylmalic acid (R10501)

Pathways
- Phenylalanine, tyrosine and tryptophan biosynthesis (map00400)
- Metabolic pathways (map01100)

References
- Koketsu K et al. Identification of homophenylalanine biosynthetic genes from the cyanobacterium Nostoc punctiforme PCC73102 and application to its microbial production by Escherichia coli. Appl Environ Microbiol 79:2201-8 (2013) doi:10.1128/AEM.03596-12
